Reaction class: C2x-C2y:*-C1a:C2y+C8y-C2y+C8y
KEGG reaction class RC01035 (atom-type changes at the reaction centre, the different atoms and the matched atoms)

[Substrate-product pairs]
Precorrin 2 / Precorrin 3A

[Reactions]
S-Adenosyl-L-methionine + Precorrin 2 <=> S-Adenosyl-L-homocysteine + Precorrin 3A + H+ (R03948)

[Pathways]
Porphyrin metabolism (rn00860)
Metabolic pathways (rn01100)
Biosynthesis of cofactors (rn01240)

[Orthologs]
precorrin-2/cobalt-factor-2 C20-methyltransferase [EC:2.1.1.130 2.1.1.151] (K03394)
precorrin-2 C20-methyltransferase / precorrin-3B C17-methyltransferase [EC:2.1.1.130 2.1.1.131] (K13540)
